VPS13A (vacuolar protein sorting 13 homolog A (S. cerevisiae))
Signalling relations curated in SPIKE. Organism: Homo sapiens.

Interacts with: MTTP [PMID 17474147]; PIK3R1 [PMID 17474147]; FYN [PMID 17474147]; SLK [PMID 17474147]; NCK1 [PMID 17474147]; ABL1 [PMID 17474147]; GRB2 [PMID 17474147]